hanpo-GEM: Biosynthesis of unsaturated fatty acids
Organism: Ogataea polymorpha
66 reactions and 10 genes.

1. acetyl-CoA C-acyltransferase (palmitoyl-CoA) (r_0100), EC 2.3.1.16
   3-oxooctadecanoyl-CoA + coenzyme A -> acetyl-CoA + palmitoyl-CoA  (peroxisome)
   Genes: Hanpo2_16634 or Hanpo2_93183

2. acyl-CoA oxidase (hexadecanoyl-CoA) (r_0123), EC 1.3.3.6
   oxygen + palmitoyl-CoA -> hexadec-2-enoyl-CoA + hydrogen peroxide  (peroxisome)
   Genes: Hanpo2_15513

3. acetyl-CoA C-acyltransferase (tetracosanoyl-CoA) (r_0101), EC 2.3.1.16
   3-oxohexacosanoyl-CoA + coenzyme A -> acetyl-CoA + tetracosanoyl-CoA  (peroxisome)
   Genes: Hanpo2_16634 or Hanpo2_93183

4. acyl-CoA oxidase (tetracosanoyl-CoA) (r_2241), EC 1.3.3.6
   oxygen + tetracosanoyl-CoA -> hydrogen peroxide + trans-tetracos-2-enoyl-CoA  (peroxisome)
   Genes: Hanpo2_15513
   Evidence: PMID 12697341

5. acetyl-CoA C-acyltransferase (myristoyl-CoA) (r_0102), EC 2.3.1.16
   3-oxopalmitoyl-CoA + coenzyme A -> acetyl-CoA + myristoyl-CoA  (peroxisome)
   Genes: Hanpo2_16634 or Hanpo2_93183

6. acyl-CoA oxidase (tetradecanoyl-CoA) (r_0125), EC 1.3.3.6
   myristoyl-CoA + oxygen -> hydrogen peroxide + trans-tetradec-2-enoyl-CoA  (peroxisome)
   Genes: Hanpo2_15513

7. acetyl-CoA C-acyltransferase (lauroyl-CoA) (r_0105), EC 2.3.1.16
   3-oxotetradecanoyl-CoA + coenzyme A -> acetyl-CoA + lauroyl-CoA  (peroxisome)
   Genes: Hanpo2_16634 or Hanpo2_93183

8. acyl-CoA oxidase (dodecanoyl-CoA) (r_0121), EC 1.3.3.6
   lauroyl-CoA + oxygen -> hydrogen peroxide + trans-dodec-2-enoyl-CoA  (peroxisome)
   Genes: Hanpo2_15513

9. acetyl-CoA C-acyltransferase (octanoyl-CoA) (r_0106), EC 2.3.1.16
   3-oxodecanoyl-CoA + coenzyme A -> acetyl-CoA + octanoyl-CoA  (peroxisome)
   Genes: Hanpo2_16634 or Hanpo2_93183

10. acyl-CoA oxidase (octanoyl-CoA) (r_2238), EC 1.3.3.6
   octanoyl-CoA + oxygen -> hydrogen peroxide + trans-oct-2-enoyl-CoA  (peroxisome)
   Genes: Hanpo2_15513
   Evidence: PMID 12697341

11. acetyl-CoA C-acyltransferase (decanoyl-CoA) (r_0107), EC 2.3.1.16
   3-oxolauroyl-CoA + coenzyme A -> acetyl-CoA + decanoyl-CoA  (peroxisome)
   Genes: Hanpo2_16634 or Hanpo2_93183

12. acyl-CoA oxidase (decanoyl-CoA) (r_0120), EC 1.3.3.6
   decanoyl-CoA + oxygen -> hydrogen peroxide + trans-dec-2-enoyl-CoA  (peroxisome)
   Genes: Hanpo2_15513

13. acyl-CoA oxidase (hexacosanoyl-CoA) (r_0122), EC 1.3.3.6
   hexacosanoyl-CoA + oxygen -> hydrogen peroxide + trans-hexacos-2-enoyl-CoA  (peroxisome)
   Genes: Hanpo2_15513

14. elongase I (3-oxotetradecanoyl-CoA) (r_2154), EC 2.3.1.199
   lauroyl-CoA + malonyl-CoA + H+ -> carbon dioxide + coenzyme A + 3-oxotetradecanoyl-CoA  (endoplasmic reticulum membrane)
   Genes: Hanpo2_85337 or Hanpo2_87824
   Evidence: PMID 22345606

15. B-ketoacyl-CoA reductase ((S)-3-hydroxytetradecanoyl-CoA) (r_2161), EC 1.1.1.330
   H+ + 3-oxotetradecanoyl-CoA + NADPH -> NADP(+) + (S)-3-hydroxytetradecanoyl-CoA  (endoplasmic reticulum membrane)
   Genes: Hanpo2_15214
   Evidence: PMID 22345606

16. B-hydroxyacyl-CoA dehydratase (trans-tetradec-2-enoyl-CoA) (r_2168), EC 4.2.1.134
   (S)-3-hydroxytetradecanoyl-CoA <-> H2O + trans-tetradec-2-enoyl-CoA  (endoplasmic reticulum membrane)
   Genes: Hanpo2_17379
   Evidence: PMID 22345606

17. trans-2-enoyl-CoA reductase (n-C14:0CoA) (r_2175), EC 1.3.1.93
   H+ + NADPH + trans-tetradec-2-enoyl-CoA -> myristoyl-CoA + NADP(+)  (endoplasmic reticulum membrane)
   Genes: Hanpo2_15639

18. elongase I (3-oxopalmitoyl-CoA) (r_2155), EC 2.3.1.199
   malonyl-CoA + H+ + myristoyl-CoA -> carbon dioxide + coenzyme A + 3-oxopalmitoyl-CoA  (endoplasmic reticulum membrane)
   Genes: Hanpo2_85337 or Hanpo2_87824
   Evidence: PMID 22345606

19. B-ketoacyl-CoA reductase ((S)-3-hydroxypalmitoyl-CoA) (r_2162), EC 1.1.1.330
   H+ + 3-oxopalmitoyl-CoA + NADPH -> NADP(+) + (S)-3-hydroxypalmitoyl-CoA  (endoplasmic reticulum membrane)
   Genes: Hanpo2_15214
   Evidence: PMID 22345606

20. B-hydroxyacyl-CoA dehydratase (trans-hexadec-2-enoyl-CoA) (r_2169), EC 4.2.1.134
   (S)-3-hydroxypalmitoyl-CoA <-> H2O + trans-hexadec-2-enoyl-CoA  (endoplasmic reticulum membrane)
   Genes: Hanpo2_17379
   Evidence: PMID 22345606

21. trans-2-enoyl-CoA reductase (n-C16:0CoA) (r_2176), EC 1.3.1.93
   H+ + NADPH + trans-hexadec-2-enoyl-CoA -> palmitoyl-CoA + NADP(+)  (endoplasmic reticulum membrane)
   Genes: Hanpo2_15639

22. elongase II (3-oxooctadecanoyl-CoA) (r_2156), EC 2.3.1.199
   malonyl-CoA + H+ + palmitoyl-CoA -> carbon dioxide + coenzyme A + 3-oxooctadecanoyl-CoA  (endoplasmic reticulum membrane)
   Genes: Hanpo2_85337 or Hanpo2_87824
   Evidence: PMID 22345606

23. B-ketoacyl-CoA reductase (3-hydroxyoctadecanoyl-CoA) (r_2163), EC 1.1.1.330
   H+ + 3-oxooctadecanoyl-CoA + NADPH -> NADP(+) + 3-hydroxyoctadecanoyl-CoA  (endoplasmic reticulum membrane)
   Genes: Hanpo2_15214
   Evidence: PMID 22345606

24. B-hydroxyacyl-CoA dehydratase (trans-octadec-2-enoyl-CoA) (r_2170), EC 4.2.1.134
   3-hydroxyoctadecanoyl-CoA <-> H2O + trans-octadec-2-enoyl-CoA  (endoplasmic reticulum membrane)
   Genes: Hanpo2_17379
   Evidence: PMID 22345606

25. trans-2-enoyl-CoA reductase (n-C18:0CoA) (r_2177), EC 1.3.1.93
   H+ + NADPH + trans-octadec-2-enoyl-CoA -> stearoyl-CoA + NADP(+)  (endoplasmic reticulum membrane)
   Genes: Hanpo2_15639

26. elongase II or III (3-oxoicosanoyl-CoA) (r_2157), EC 2.3.1.199
   malonyl-CoA + H+ + stearoyl-CoA -> carbon dioxide + coenzyme A + 3-oxoicosanoyl-CoA  (endoplasmic reticulum membrane)
   Genes: Hanpo2_85337 or Hanpo2_87824
   Evidence: PMID 22345606

27. B-ketoacyl-CoA reductase (3-hydroxyicosanoyl-CoA) (r_2164), EC 1.1.1.330
   H+ + 3-oxoicosanoyl-CoA + NADPH -> NADP(+) + 3-hydroxyicosanoyl-CoA  (endoplasmic reticulum membrane)
   Genes: Hanpo2_15214
   Evidence: PMID 22345606

28. B-hydroxyacyl-CoA dehydratase (trans-icos-2-enoyl-CoA) (r_2171), EC 4.2.1.134
   3-hydroxyicosanoyl-CoA <-> H2O + trans-icos-2-enoyl-CoA  (endoplasmic reticulum membrane)
   Genes: Hanpo2_17379
   Evidence: PMID 22345606

29. trans-2-enoyl-CoA reductase (n-C20:0CoA) (r_2178), EC 1.3.1.93
   H+ + NADPH + trans-icos-2-enoyl-CoA -> icosanoyl-CoA + NADP(+)  (endoplasmic reticulum membrane)
   Genes: Hanpo2_15639

30. elongase II or III (3-oxodocosanoyl-CoA) (r_2158), EC 2.3.1.199
   malonyl-CoA + H+ + icosanoyl-CoA -> carbon dioxide + coenzyme A + 3-oxodocosanoyl-CoA  (endoplasmic reticulum membrane)
   Genes: Hanpo2_85337 or Hanpo2_87824
   Evidence: PMID 22345606

31. B-ketoacyl-CoA reductase (3-hydroxydocosanoyl-CoA) (r_2165), EC 1.1.1.330
   H+ + 3-oxodocosanoyl-CoA + NADPH -> NADP(+) + 3-hydroxydocosanoyl-CoA  (endoplasmic reticulum membrane)
   Genes: Hanpo2_15214
   Evidence: PMID 22345606

32. B-hydroxyacyl-CoA dehydratase (trans-docos-2-enoyl-CoA) (r_2172), EC 4.2.1.134
   3-hydroxydocosanoyl-CoA <-> H2O + trans-docos-2-enoyl-CoA  (endoplasmic reticulum membrane)
   Genes: Hanpo2_17379
   Evidence: PMID 22345606

33. trans-2-enoyl-CoA reductase (n-C22:0CoA) (r_2179), EC 1.3.1.93
   H+ + NADPH + trans-docos-2-enoyl-CoA -> docosanoyl-CoA + NADP(+)  (endoplasmic reticulum membrane)
   Genes: Hanpo2_15639

34. elongase II or III (3-oxotetracosanoyl-CoA) (r_2159), EC 2.3.1.199
   malonyl-CoA + H+ + docosanoyl-CoA -> carbon dioxide + coenzyme A + 3-oxotetracosanoyl-CoA  (endoplasmic reticulum membrane)
   Genes: Hanpo2_85337 or Hanpo2_87824
   Evidence: PMID 22345606

35. B-ketoacyl-CoA reductase (3-hydroxytetracosanoyl-CoA) (r_2166), EC 1.1.1.330
   H+ + 3-oxotetracosanoyl-CoA + NADPH -> NADP(+) + 3-hydroxytetracosanoyl-CoA  (endoplasmic reticulum membrane)
   Genes: Hanpo2_15214
   Evidence: PMID 22345606

36. B-hydroxyacyl-CoA dehydratase (trans-tetracos-2-enoyl-CoA) (r_2173), EC 4.2.1.134
   3-hydroxytetracosanoyl-CoA <-> H2O + trans-tetracos-2-enoyl-CoA  (endoplasmic reticulum membrane)
   Genes: Hanpo2_17379
   Evidence: PMID 22345606

37. trans-2-enoyl-CoA reductase (n-C24:0CoA) (r_2180), EC 1.3.1.93
   H+ + NADPH + trans-tetracos-2-enoyl-CoA -> tetracosanoyl-CoA + NADP(+)  (endoplasmic reticulum membrane)
   Genes: Hanpo2_15639

38. elongase III (3-oxohexacosanoyl-CoA) (r_2160), EC 2.3.1.199
   malonyl-CoA + H+ + tetracosanoyl-CoA -> carbon dioxide + coenzyme A + 3-oxohexacosanoyl-CoA  (endoplasmic reticulum membrane)
   Genes: Hanpo2_85337 or Hanpo2_87824
   Evidence: PMID 22345606

39. B-ketoacyl-CoA reductase ((S)-3-hydroxyhexacosanoyl-CoA) (r_2167), EC 1.1.1.330
   H+ + 3-oxohexacosanoyl-CoA + NADPH -> NADP(+) + (S)-3-hydroxyhexacosanoyl-CoA  (endoplasmic reticulum membrane)
   Genes: Hanpo2_15214
   Evidence: PMID 22345606

40. B-hydroxyacyl-CoA dehydratase (trans-hexacos-2-enoyl-CoA) (r_2174), EC 4.2.1.134
   (S)-3-hydroxyhexacosanoyl-CoA <-> H2O + trans-hexacos-2-enoyl-CoA  (endoplasmic reticulum membrane)
   Genes: Hanpo2_17379
   Evidence: PMID 22345606

41. trans-2-enoyl-CoA reductase (n-C26:0CoA) (r_2181), EC 1.3.1.93
   H+ + NADPH + trans-hexacos-2-enoyl-CoA -> NADP(+) + hexacosanoyl-CoA  (endoplasmic reticulum membrane)
   Genes: Hanpo2_15639

42. stearoyl-CoA desaturase (n-C18:0CoA -> n-C18:1CoA), ER membrane (r_2183), EC 1.14.19.1
   H+ + stearoyl-CoA + oxygen + NADH -> 2 H2O + NAD + oleoyl-CoA  (endoplasmic reticulum membrane)
   Genes: Hanpo2_15704 or Hanpo2_17196
   Evidence: PMID 22345606

43. palmitoyl-CoA desaturase (n-C16:0CoA -> n-C16:1CoA), ER membrane (r_2182), EC 1.14.19.1
   H+ + palmitoyl-CoA + oxygen + NADH -> 2 H2O + palmitoleoyl-CoA(4-) + NAD  (endoplasmic reticulum membrane)
   Genes: Hanpo2_15704 or Hanpo2_17196
   Evidence: PMID 22345606

44. acyl-CoA oxidase (palmitoleoyl-CoA) (r_2242), EC 1.3.3.6
   oxygen + palmitoleoyl-CoA(4-) -> hydrogen peroxide + trans-2,cis-9-hexadecadienoyl-CoA  (peroxisome)
   Genes: Hanpo2_15513
   Evidence: PMID 12697341

45. acyl-CoA oxidase (oleoyl-CoA) (r_2245), EC 1.3.3.6
   oleoyl-CoA + oxygen -> hydrogen peroxide + trans-2,cis-9-octadecadienoyl-CoA  (peroxisome)
   Genes: Hanpo2_15513
   Evidence: PMID 12697341

46. acetyl-CoA C-acyltransferase (acetyl-CoA) (r_2283), EC 2.3.1.16
   coenzyme A + acetoacetyl-CoA -> 2 acetyl-CoA  (peroxisome)
   Genes: Hanpo2_16634 or Hanpo2_93183
   Evidence: PMID 12697341

47. acetyl-CoA C-acyltransferase (butanoyl-CoA) (r_2284), EC 2.3.1.16
   coenzyme A + 3-oxohexanoyl-CoA -> acetyl-CoA + butanoyl-CoA  (peroxisome)
   Genes: Hanpo2_16634 or Hanpo2_93183
   Evidence: PMID 12697341

48. acyl-CoA oxidase (butanoyl-CoA) (r_2236), EC 1.3.3.6
   oxygen + butanoyl-CoA -> hydrogen peroxide + but-2-enoyl-CoA  (peroxisome)
   Genes: Hanpo2_15513
   Evidence: PMID 12697341

49. acetyl-CoA C-acyltransferase (hexanoyl-CoA) (r_2285), EC 2.3.1.16
   coenzyme A + 3-oxooctanoyl-CoA -> acetyl-CoA + hexanoyl-CoA  (peroxisome)
   Genes: Hanpo2_16634 or Hanpo2_93183
   Evidence: PMID 12697341

50. acyl-CoA oxidase (hexanoyl-CoA) (r_2237), EC 1.3.3.6
   oxygen + hexanoyl-CoA -> hydrogen peroxide + trans-hex-2-enoyl-CoA  (peroxisome)
   Genes: Hanpo2_15513
   Evidence: PMID 12697341

51. acetyl-CoA C-acyltransferase (stearoyl-CoA) (r_2286), EC 2.3.1.16
   coenzyme A + 3-oxoicosanoyl-CoA -> acetyl-CoA + stearoyl-CoA  (peroxisome)
   Genes: Hanpo2_16634 or Hanpo2_93183
   Evidence: PMID 12697341

52. acyl-CoA oxidase (octadecanoyl-CoA) (r_0124), EC 1.3.3.6
   oxygen + stearoyl-CoA -> hydrogen peroxide + trans-octadec-2-enoyl-CoA  (peroxisome)
   Genes: Hanpo2_15513

53. acetyl-CoA C-acyltransferase (icosanoyl-CoA) (r_2287), EC 2.3.1.16
   coenzyme A + 3-oxodocosanoyl-CoA -> acetyl-CoA + icosanoyl-CoA  (peroxisome)
   Genes: Hanpo2_16634 or Hanpo2_93183
   Evidence: PMID 12697341

54. acyl-CoA oxidase (icosanoyl-CoA) (r_2239), EC 1.3.3.6
   oxygen + icosanoyl-CoA -> hydrogen peroxide + trans-icos-2-enoyl-CoA  (peroxisome)
   Genes: Hanpo2_15513
   Evidence: PMID 12697341

55. acetyl-CoA C-acyltransferase (docosanoyl-CoA) (r_2288), EC 2.3.1.16
   coenzyme A + 3-oxotetracosanoyl-CoA -> acetyl-CoA + docosanoyl-CoA  (peroxisome)
   Genes: Hanpo2_16634 or Hanpo2_93183
   Evidence: PMID 12697341

56. acyl-CoA oxidase (docosanoyl-CoA) (r_2240), EC 1.3.3.6
   oxygen + docosanoyl-CoA -> hydrogen peroxide + trans-docos-2-enoyl-CoA  (peroxisome)
   Genes: Hanpo2_15513
   Evidence: PMID 12697341

57. acetyl-CoA C-acyltransferase (cis-tetradec-7-enoyl-CoA) (r_2289), EC 2.3.1.16
   coenzyme A + 3-oxo-cis-hexadec-9-enoyl-CoA -> acetyl-CoA + cis-tetradec-7-enoyl-CoA  (peroxisome)
   Genes: Hanpo2_16634 or Hanpo2_93183
   Evidence: PMID 12697341

58. acyl-CoA oxidase (cis-tetradec-7-enoyl-CoA) (r_2243), EC 1.3.3.6
   oxygen + cis-tetradec-7-enoyl-CoA -> hydrogen peroxide + trans-2,cis-7-tetradecadienoyl-CoA  (peroxisome)
   Genes: Hanpo2_15513
   Evidence: PMID 12697341

59. acetyl-CoA C-acyltransferase (cis-dodec-5-enoyl-CoA) (r_2290), EC 2.3.1.16
   coenzyme A + 3-oxo-cis-tetradec-7-enoyl-CoA -> acetyl-CoA + cis-dodec-5-enoyl-CoA  (peroxisome)
   Genes: Hanpo2_16634 or Hanpo2_93183
   Evidence: PMID 12697341

60. acyl-CoA oxidase (cis-dodec-5-enoyl-CoA) (r_2244), EC 1.3.3.6
   oxygen + cis-dodec-5-enoyl-CoA -> hydrogen peroxide + trans-2,cis-5-dodecadienoyl-CoA  (peroxisome)
   Genes: Hanpo2_15513
   Evidence: PMID 12697341

61. acetyl-CoA C-acyltransferase (cis-dec-3-enoyl-CoA) (r_2291), EC 2.3.1.16
   coenzyme A + 3-oxo-cis-dodec-5-enoyl-CoA -> acetyl-CoA + cis-dec-3-enoyl-CoA  (peroxisome)
   Genes: Hanpo2_16634 or Hanpo2_93183
   Evidence: PMID 12697341

62. acetyl-CoA C-acyltransferase (cis-hexadec-7-enoyl-CoA) (r_2292), EC 2.3.1.16
   coenzyme A + 3-oxo-cis-octadec-9-enoyl-CoA -> acetyl-CoA + cis-hexadec-7-enoyl-CoA  (peroxisome)
   Genes: Hanpo2_16634 or Hanpo2_93183
   Evidence: PMID 12697341

63. acyl-CoA oxidase (cis-hexadec-7-enoyl-CoA) (r_2246), EC 1.3.3.6
   oxygen + cis-hexadec-7-enoyl-CoA -> hydrogen peroxide + trans-2,cis-7-hexadecadienoyl-CoA  (peroxisome)
   Genes: Hanpo2_15513
   Evidence: PMID 12697341

64. acetyl-CoA C-acyltransferase (cis-tetradec-5-enoyl-CoA) (r_2293), EC 2.3.1.16
   coenzyme A + 3-oxo-cis-hexadec-7-enoyl-CoA -> acetyl-CoA + cis-tetradec-5-enoyl-CoA  (peroxisome)
   Genes: Hanpo2_16634 or Hanpo2_93183
   Evidence: PMID 12697341

65. acyl-CoA oxidase (cis-tetradec-5-enoyl-CoA) (r_2247), EC 1.3.3.6
   oxygen + cis-tetradec-5-enoyl-CoA -> hydrogen peroxide + trans-2,cis-5-tetradecadienoyl-CoA  (peroxisome)
   Genes: Hanpo2_15513
   Evidence: PMID 12697341

66. acetyl-CoA C-acyltransferase (cis-dodec-3-enoyl-CoA) (r_2294), EC 2.3.1.16
   coenzyme A + 3-oxo-cis-tetradec-5-enoyl-CoA -> acetyl-CoA + cis-dodec-3-enoyl-CoA  (peroxisome)
   Genes: Hanpo2_16634 or Hanpo2_93183
   Evidence: PMID 12697341

Genes: Hanpo2_16634, Hanpo2_93183, Hanpo2_15513, Hanpo2_85337, Hanpo2_87824, Hanpo2_15214, Hanpo2_17379, Hanpo2_15639, Hanpo2_15704, Hanpo2_17196